Sulfenylated proteins identified by mass spectrometry

Organism: Plasmodium falciparum 3D7
Source: Malaria Parasite Metabolic Pathways (MPMP)

Proteins in the map:
- PF3D7_0511800: inositol-3-phosphate synthase
- PF3D7_0513300
- PF3D7_0608800: ornithine aminotransferase
- PF3D7_0621200: pyridoxine biosynthesis protein PDX1
- PF3D7_0810800: hydroxymethyldihydropterin pyrophosphokinase-dihydropteroate synthase
- PF3D7_0918900: gamma-glutamylcysteine synthetase
- PF3D7_0922200: S-adenosylmethionine synthetase
- PF3D7_0922600: glutamine synthetase, putative
- PF3D7_0926700: glutamine-dependent NAD(+) synthetase, putative
- PF3D7_1343000: phosphoethanolamine N-methyltransferase
- PF3D7_1354500: adenylosuccinate synthetase
- PF3D7_0511000: translationally-controlled tumor protein homolog
- PF3D7_0619400: cell division cycle protein 48 homologue, putative
- PF3D7_0802200: 1-cys peroxiredoxin
- PF3D7_0923800
- PF3D7_1438900: thioredoxin peroxidase 1
- PF3D7_0422300
- PF3D7_0903700: alpha tubulin 1
- PF3D7_1008700: tubulin beta chain
- PF3D7_1473300: ckk domain-containing protein, putative
- PF3D7_0624600: iswi chromatin-remodeling complex atpase
- PF3D7_0711500
- PF3D7_0717700: serine--tRNA ligase, putative
- PF3D7_0812500: RNA-binding protein, putative
- PF3D7_1224300: polyadenylate-binding protein 1, putative
- PF3D7_1346300
- PF3D7_1347500: DNA/RNA-binding protein Alba 4
- PF3D7_1461900: valine--tRNA ligase, putative
- PF3D7_0626800: pyruvate kinase
- PF3D7_0915400: ATP-dependent 6-phosphofructokinase
- PF3D7_1015900: enolase
- PF3D7_1324900: L-lactate dehydrogenase
- PF3D7_1439900: triosephosphate isomerase
- PF3D7_1444800: fructose-bisphosphate aldolase
- PF3D7_1462800: glyceraldehyde-3-phosphate dehydrogenase
- PF3D7_0818200: 14-3-3 protein
- PF3D7_0826700: receptor for activated c kinase
- PF3D7_1103700: casein kinase II beta chain
- PF3D7_1124600: ethanolamine kinase
- PF3D7_1144500: SUMO-activating enzyme subunit 1
- PF3D7_1242800: rab specific GDP dissociation inhibitor
- PF3D7_1414400: serine/threonine protein phosphatase PP1
- PF3D7_0406400
- PF3D7_1012400: hypoxanthine-guanine phosphoribosyltransferase
- PF3D7_1033400: haloacid dehalogenase-like hydrolase
- PF3D7_1311900: V-type proton ATPase catalytic subunit A
- PF3D7_1406300: glycerophosphodiester phosphodiesterase
- PF3D7_0929400: high molecular weight rhoptry protein 2
- PF3D7_0930300: merozoite surface protein 1
- PF3D7_1028700: merozoite TRAP-like protein
- PF3D7_1029600: adenosine deaminase
- PF3D7_1126000: threonine--tRNA ligase
- PF3D7_1229400: macrophage migration inhibitory factor
- PF3D7_0207600: serine repeat antigen 5
- PF3D7_1115400: cysteine proteinase falcipain 3
- PF3D7_1118300: insulinase, putative
- PF3D7_1225800: ubiquitin-activating enzyme E1
- PF3D7_1311800: M1-family alanyl aminopeptidase
- PF3D7_1360800: falcilysin
- PF3D7_1407800: plasmepsin IV
- PF3D7_1446200: M17 leucyl aminopeptidase
- PF3D7_0317000: proteasome subunit alpha type-3, putative
- PF3D7_0727400: proteasome subunit alpha type-5, putative
- PF3D7_0807500: proteasome subunit alpha type-6, putative
- PF3D7_0932300: M18 aspartyl aminopeptidase
- PF3D7_1248900: 26S protease regulatory subunit 8, putative
- PF3D7_1306400: 26S protease regulatory subunit 10B, putative; 26S proteasome AAA-ATPase subunit RPT4, putative
- PF3D7_1402300: 26S proteasome regulatory subunit RPN6
- PF3D7_0214000: T-complex protein 1 subunit theta
- PF3D7_0320300
- PF3D7_0322000: peptidyl-prolyl cis-trans isomerase
- PF3D7_0527500
- PF3D7_0627500: protein DJ-1
- PF3D7_0708400: heat shock protein 90
- PF3D7_0708800
- PF3D7_0818900: PfHsp70-1
- PF3D7_0827900: protein disulfide isomerase
- PF3D7_1118200
- PF3D7_1344200: PfHsp70-y
- PF3D7_0210000: secretory complex protein 61 gamma subunit
- PF3D7_0214100: protein transport protein SEC31
- PF3D7_0524000
- PF3D7_1361100: protein transport protein Sec24A
- PF3D7_1011800: PRE-binding protein
- PF3D7_0309600: 60S acidic ribosomal protein P2
- PF3D7_1103100: 60S acidic ribosomal protein P1, putative
- PF3D7_1204300: eukaryotic translation initiation factor 5A
- PF3D7_1302800: 40S ribosomal protein S7, putative
- PF3D7_1323400: 60S ribosomal protein L23
- PF3D7_1338300: elongation factor 1-gamma, putative
- PF3D7_1357100: elongation factor 1-alpha
- PF3D7_1357000: elongation factor 1-alpha
- PF3D7_1434600
- PF3D7_1438000: eukaryotic translation initiation factor eIF2A, putative
- PF3D7_1451100: elongation factor 2
- PF3D7_1468700
- PF3D7_0321800: WD repeat-containing protein, putative
- PF3D7_0811400: conserved protein, unknown function
- PF3D7_0813300: npl domain-containing protein, putative
- PF3D7_1023900
- PF3D7_1205600: tetratricopeptide repeat protein, putative
- PF3D7_1361800: glideosome-associated connector

Category: Biochemistry > Post-translational - Single amino acid modification
